ERG28
Organism: Homo sapiens
Protein name: Ergosterol biosynthetic protein 28 homolog

Ligands in cell-cell communication lists:
CCL18 (C-C motif chemokine 18): listed by OmniPath ligrecextra; PMID 16169070